NMDA glutamate receptor activity co-activated by glycine and involving GRIN1 and GRIN2A (human)
Organism: Homo sapiens
Type: Gene Ontology causal activity model
It seems necessary to point out that the K+ efflux through NMDA receptor channels is not an event that takes place in the absence of Ca2+ and Na+; it occurs simultaneously with influx Ca2+ and Na+ into the cell and at similar physiological membrane potentials. have I to add also Na+ and K+?
Gene products: GRIN1, GRIN2A

Activities:
1. NMDA glutamate receptor activity, enabled by GRIN1 [direct assay: PMID 26875626]
   occurs in: postsynaptic membrane (part of neuron) [GO_REF:0000024]
   part of: monoatomic cation transmembrane transport (part of regulation of synaptic plasticity) [PMID 26875626, PMID 38538865]
   small-molecule activator (+): glycine
   directly positively regulates (+) step 3 (NMDA selective glutamate receptor complex NMDA glutamate receptor activity) [direct assay: PMID 26875626]
2. NMDA glutamate receptor activity, enabled by GRIN2A [direct assay: PMID 26875626]
   occurs in: postsynaptic membrane (part of neuron) [GO_REF:0000024]
   part of: monoatomic cation transmembrane transport (part of regulation of synaptic plasticity) [PMID 26875626, PMID 38538865]
   small-molecule activator (+): L-glutamate(1-)
   directly positively regulates (+) step 3 (NMDA selective glutamate receptor complex NMDA glutamate receptor activity) [direct assay: PMID 26875626]
3. NMDA glutamate receptor activity, enabled by NMDA selective glutamate receptor complex (made of GRIN1, GRIN2A) [direct assay: PMID 26875626]
   calcium(2+) + sodium(1+) => calcium(2+) + sodium(1+) [PMID 26875626, PMID 38538865]
   occurs in: postsynaptic membrane (part of neuron) [GO_REF:0000024]
   part of: monoatomic cation transmembrane transport (part of regulation of synaptic plasticity) [PMID 26875626, PMID 38538865]